MARS1: pathway-derived functional interactions
Reactome functional interaction network. Organism: Homo sapiens.

MARS1 is acted on by [activation] KIT, KITLG.
MARS1 is acted on by [catalysis] MAPK1, MAPK3.
MARS1 is functionally linked, without direction, to [same complex] AIMP1, AIMP2, DARS1, EEF1E1, EPRS1, IARS1, KARS1, LARS1, QARS1, RARS1.